dibenzo(a,h)pyrene
Homo sapiens, Comparative Toxicogenomics Database, MeSH C031195

Dibenzo(a,h)pyrene results in increased activity of protein:
- ESR1 (PMID 26022396)

Effects on cell and tissue processes:
- dibenzo(a,h)pyrene results in increased positive regulation of intracellular estrogen receptor signaling pathway, in Osteoblasts, Cell Line, Tumor (PMID 26022396)
- dibenzo(a,h)pyrene results in increased positive regulation of transcription from RNA polymerase II promoter in response to endoplasmic reticulum stress, in Osteoblasts, Cell Line, Tumor (PMID 26022396)
- dibenzo(a,h)pyrene results in increased positive regulation of transcription from RNA polymerase II promoter in response to oxidative stress, in Osteoblasts, Cell Line, Tumor (PMID 26022396)
